Pathway: peptidoglycan biosynthesis
Organism: Staphylococcus aureus (strain Mu3 / ATCC 700698)

Class: Cell wall biogenesis

Member: D-alanine--D-alanine ligase, gene ddl (SAHV_2068), UniProt A7X4R6, EC 6.3.2.4
  2 D-alanine + ATP = D-alanyl-D-alanine + ADP + phosphate + H(+) [RHEA:11224]
  Cofactors: Mg(2+), Mn(2+)
  Location: Cytoplasm
  Evidence for the pathway: by sequence model
Member: Monofunctional glycosyltransferase, gene mgt (SAHV_1859), UniProt A7X3Z2, EC 2.4.99.28
  [GlcNAc-(1->4)-Mur2Ac(oyl-L-Ala-gamma-D-Glu-L-Lys-D-Ala-D-Ala)](n)-di-trans,octa-cis-undecaprenyl diphosphate + beta-D-GlcNAc-(1->4)-Mur2Ac(oyl-L-Ala-gamma-D-Glu-L-Lys-D-Ala-D-Ala)-di-trans,octa-cis-undecaprenyl diphosphate = [GlcNAc-(1->4)-Mur2Ac(oyl-L-Ala-gamma-D-Glu-L-Lys-D-Ala-D-Ala)](n+1)-di-trans,octa-cis-undecaprenyl diphosphate + di-trans,octa-cis-undecaprenyl diphosphate + H(+) [RHEA:23708]
  Location: Cell membrane; Single-pass membrane protein
  Evidence for the pathway: by sequence model
Member: Phospho-N-acetylmuramoyl-pentapeptide-transferase, gene mraY (SAHV_1172), UniProt A7X1C2, EC 2.7.8.13
  UDP-N-acetyl-alpha-D-muramoyl-L-alanyl-gamma-D-glutamyl-L-lysyl-D-alanyl-D-alanine + di-trans,octa-cis-undecaprenyl phosphate = Mur2Ac(oyl-L-Ala-gamma-D-Glu-L-Lys-D-Ala-D-Ala)-di-trans,octa-cis-undecaprenyl diphosphate + UMP [RHEA:21920]
  Cofactors: Mg(2+)
  Location: Cell membrane; Multi-pass membrane protein
  Evidence for the pathway: by sequence model
Member: UDP-N-acetylenolpyruvoylglucosamine reductase, gene murB (SAHV_0735), UniProt A7WZM9, EC 1.3.1.98
  UDP-N-acetyl-alpha-D-muramate + NADP(+) = UDP-N-acetyl-3-O-(1-carboxyvinyl)-alpha-D-glucosamine + NADPH + H(+) [RHEA:12248]
  Cofactors: FAD
  Location: Cytoplasm
  Evidence for the pathway: by sequence model
Member: UDP-N-acetylmuramate--L-alanine ligase, gene murC (SAHV_1726), UniProt A7X3H5, EC 6.3.2.8
  UDP-N-acetyl-alpha-D-muramate + L-alanine + ATP = UDP-N-acetyl-alpha-D-muramoyl-L-alanine + ADP + phosphate + H(+) [RHEA:23372]
  Location: Cytoplasm
  Function: Cell wall formation.
  Evidence for the pathway: by sequence model
Member: UDP-N-acetylmuramoylalanine--D-glutamate ligase, gene murD (SAHV_1173), UniProt A7X1C4, EC 6.3.2.9
  UDP-N-acetyl-alpha-D-muramoyl-L-alanine + D-glutamate + ATP = UDP-N-acetyl-alpha-D-muramoyl-L-alanyl-D-glutamate + ADP + phosphate + H(+) [RHEA:16429]
  Location: Cytoplasm
  Evidence for the pathway: by sequence model
Member: UDP-N-acetylmuramoyl-L-alanyl-D-glutamate--L-lysine ligase, gene murE (SAHV_1012), UniProt A7X0P6, EC 6.3.2.7
  UDP-N-acetyl-alpha-D-muramoyl-L-alanyl-D-glutamate + L-lysine + ATP = UDP-N-acetyl-alpha-D-muramoyl-L-alanyl-gamma-D-glutamyl-L-lysine + ADP + phosphate + H(+) [RHEA:17969]
  Location: Cytoplasm
  Evidence for the pathway: by sequence model
Member: UDP-N-acetylglucosamine--N-acetylmuramyl-(pentapeptide) pyrophosphoryl-undecaprenol N-acetylglucosamine transferase, gene murG (SAHV_1406), UniProt A7X2A2, EC 2.4.1.227
  Mur2Ac(oyl-L-Ala-gamma-D-Glu-L-Lys-D-Ala-D-Ala)-di-trans,octa-cis-undecaprenyl diphosphate + UDP-N-acetyl-alpha-D-glucosamine = beta-D-GlcNAc-(1->4)-Mur2Ac(oyl-L-Ala-gamma-D-Glu-L-Lys-D-Ala-D-Ala)-di-trans,octa-cis-undecaprenyl diphosphate + UDP + H(+) [RHEA:23192]
  Location: Cell membrane; Peripheral membrane protein; Cytoplasmic side
  Evidence for the pathway: by sequence model
Member: Glutamate racemase, gene murI (SAHV_1141), UniProt A7X179, EC 5.1.1.3
  L-glutamate = D-glutamate [RHEA:12813]
  Function: Provides the (R)-glutamate required for cell wall biosynthesis.
  Evidence for the pathway: by sequence model
